Complex: Calreticulin-Tnfr1-Tradd complex
Species: Oryctolagus cuniculus
Database: CORUM
Functions: regulation of programmed cell death
Purification: coimmunoprecipitation
Reference: PMID 15284227

Subunits (3):
- CALR (calreticulin): Calreticulin
- TNFRSF1A (TNF receptor superfamily member 1A): TNF receptor superfamily member 1A
- TRADD (TNFRSF1A associated via death domain): TNFRSF1A associated via death domain
